Positive regulation of (transcription by R-smad:smad4 ) in TGF beta super family signaling pathway ( TGF-beta_super_family_signaling_pathway(canonical) )

Organism: Homo sapiens
Source: INOH (Pathway Commons 12) MI0015098

Contains the pathways:
- SnoN degradation signaling ( TGF-beta_super_family_signaling_pathway(canonical) )

Evidence (PubMed): 11389444

Members (sub-pathways included) (38): PSMA1, PSMA2, PSMA3, PSMA4, PSMA5, PSMA6, PSMA7, PSMB1, PSMB10, PSMB2, PSMB3, PSMB4, PSMB5, PSMB6, PSMB7, PSMB8, PSMB9, PSMC1, PSMC2, PSMC3, PSMC4, PSMC5, PSMD1, PSMD10, PSMD11, PSMD12, PSMD13, PSMD2, PSMD3, PSMD4, PSMD5, PSMD6, PSMD7, PSMD8, PSMD9, SKIL, SMAD2, SMURF2